Relations of Homo sapiens USB1 in Comparative Toxicogenomics Database, through Pathway Commons

USB1 is affected by 17beta-estradiol [PMID 31614463]; 2-palmitoylglycerol [PMID 37199045]; FR900359 [PMID 37730182]; Resveratrol [PMID 23557933]; benzo[a]pyrene [PMID 26238291, 32234424]; benzo[a]pyrene diol epoxide I [PMID 26238291]; cadmium atom [PMID 35301059]; cisplatin [PMID 27392435]; cobalt dichloride [PMID 19376846]; cyclosporin A [PMID 20106945]; diazinon [PMID 22964155]; dicrotophos [PMID 28302478]; diuron [PMID 35967413]; folic acid [PMID 21867686]; propanal [PMID 26079696]; rotenone [PMID 29955902]; sodium arsenite [PMID 29361514, 34032870]; sunitinib [PMID 31533062]; trichostatin A [PMID 28542535]; tunicamycin [PMID 29453283]; valproic acid [PMID 23179753, 25979313, 28001369].